D-glucarate degradation in Bradyrhizobium sp. (strain ORS 278)

Class: Carbohydrate acid metabolism

Sub-pathway: 2,5-dioxopentanoate from D-glucarate
Step 2 of 2: Probable 5-dehydro-4-deoxyglucarate dehydratase, gene BRADO1565, UniProt A4YNH1, EC 4.2.1.41
  5-dehydro-4-deoxy-D-glucarate + H(+) = 2,5-dioxopentanoate + CO2 + H2O [RHEA:24608]
  Evidence for the pathway: by sequence model
